# DosR regulon

Organism: Mycobacterium sp. MCS
Source: RegPrecise 3
Regulator type: Transcription factor
Regulation mode: activator
Size: 49 genes in 26 operons
Method: comparative genomics reconstruction; positions are relative to the first gene's start codon

Regulated operons:
- Rv1996-ctpF. Site: CAGGGTCCAAGGTCCCTA at -52 (score 5.1). Genes: Rv1996 (Mmcs_1102): universal stress protein; ctpF (Mmcs_1101): cation-transporting ATPase.
- usp. Site: AAGGGACCAAAGGCCCTA at -84 (score 5.1). Genes: usp (Mmcs_3621): universal stress protein.
- MSMEG_5242. Site: TCGGGACCAATGGCCCTG at -52 (score 4.7). Genes: MSMEG_5242 (Mmcs_3541): acyltransferase, ws/dgat/mgat subfamily protein.
- Rv3131. Site: ACGGGCCGATGGTCCCTA at -128 (score 4.7). Genes: Rv3131 (Mmcs_1078): nitroreductase.
- Rv3131. Site: TCGGGACCTTCGTCTCTG at -76 (score 4.6). Genes: Rv3131 (Mmcs_1107): nitroreductase.
- Rv3131. Site: TCGGGCCTTTGTGCCCTA at -51 (score 4.3). Genes: Rv3131 (Mmcs_4124): nitroreductase.
- fdxA. Site: TGAGGACTTTCGGCCCCA at -52 (score 4.5). Genes: fdxA (Mmcs_2719): 4Fe-4S ferredoxin, iron-sulfur binding protein.
- MAV_4110. Sites: GCGGGTCGAACGTCCCGA at -79 (score 4.1); TGGGGTCTTTCGACCCTG at -47 (score 4.5). Genes: MAV_4110 (Mmcs_1083): hypothetical protein.
- Rv1996-Mmcs_1098-Mmcs_1099-merR2. Site: CCGGGACCAACGGCCCTG at -148 (score 4.8). Genes: Rv1996 (Mmcs_1097): universal stress protein; Mmcs_1098: hypothetical protein; Mmcs_1099: magnesium and cobalt efflux protein CorC; merR2 (Mmcs_1100): HAD-superfamily hydrolase subfamily IIB.
- Mmcs_1088. Sites: TAGAGACGAAAGTCACCA at -103 (score 4.2); AGGAGCCTTAAGTCCCCT at -74 (score 4.1). Genes: Mmcs_1088: hypothetical protein.
- Mmcs_3036-Mmcs_3037-Mmcs_3038-Mmcs_3039. Site: GAGTGACCAAAGTCCCTG at -85 (score 4.5). Genes: Mmcs_3036: cytochrome bd ubiquinol oxidase subunit 1; Mmcs_3037: cytochrome bd ubiquinol oxidase subunit II; Mmcs_3038: transport ATP-binding protein CydD; Mmcs_3039: transport ATP-binding protein CydC.
- Mmcs_3414-Mmcs_3413. Site: AAGGGTCCAAATGCCCTG at -57 (score 4.3). Genes: Mmcs_3414: 3-oxoacyl-(acyl-carrier protein) synthase; Mmcs_3413: 3-oxoacyl-[acyl-carrier-protein] synthase III.
- DGAT-MAV_2505-usp-pfkB. Sites: CAGGGCCGTTGGTCTCTT at -72 (score 4.6); TCGGGACTTCAGACCCTG at -18 (score 4.4). Genes: DGAT (Mmcs_3409): wax-dgat acyltransferase; MAV_2505 (Mmcs_3410): nitroreductase; usp (Mmcs_3411): universal stress protein; pfkB (Mmcs_3412): probable phosphofructokinase.
- Mmcs_3406-otsB1. Site: GTGTGACTTCCGACCCTG at -76 (score 3.6). Genes: Mmcs_3406: pyruvate dikinase; otsB1 (Mmcs_3407): trehalose-6-phosphate phosphatase.
- MSMEG_3935-adhA. Site: AGGTGACCAATGACCCTG at -40 (score 4.1). Genes: MSMEG_3935 (Mmcs_1095): hypothetical protein; adhA (Mmcs_1096): alcohol dehydrogenase.
- usp-Mmcs_1103. Site: CATGGTCTTTGGTCCTCC at -102 (score 3.7). Genes: usp (Mmcs_1104): universal stress protein; Mmcs_1103: MgtE integral membrane region.
- acg-usp-dosR-dosT. Site: ACAGGACCTAAGGCCCTA at -51 (score 4.6). Genes: acg (Mmcs_4128): nitroreductase; usp (Mmcs_4127): universal stress protein; dosR (Mmcs_4126): two component transcriptional regulator, DosR; dosT (Mmcs_4125): two-component system sensor kinase, DosT.
- acg-dosR-dosS. Site: CGGGGCCATTGGTCCTCA at -107 (score 4.4). Genes: acg (Mmcs_1075): nitroreductase; dosR (Mmcs_1076): two component transcriptional regulator, DosR; dosS (Mmcs_1077): two-component sensor histidine kinase, DosS.
- Rv2004c-Mmcs_1073-usp. Site: AAGAGTCTTTGGTCACAC at -37 (score 3.5). Genes: Rv2004c (Mmcs_1074): hypothetical protein; Mmcs_1073: alcohol dehydrogenase GroES-like protein; usp (Mmcs_1072): universal stress protein.
- Mmcs_1080-MMAR_3503. Site: GCGGGACCTTCGACCCTG at -52 (score 4.4). Genes: Mmcs_1080: hypothetical protein; MMAR_3503 (Mmcs_1079): metal cation transporter p-type ATPase.
- Mb2055c. Sites: TAGGGCCCATTGTCCCCT at -81 (score 4.7); GGATGACTTCCGTCCCTA at -44 (score 3.8). Genes: Mb2055c (Mmcs_1081): Erythromycin esterase.
- MAV_3502. Sites: AGGGGACTTAAGGCTCCT at -107 (score 4.1); TGGTGACTTTCGTCTCTA at -78 (score 4.2). Genes: MAV_3502 (Mmcs_1089): hypothetical protein.
- Mmcs_4257-DGAT. Site: ACCAGACCAACGGCCCTA at -51 (score 3.8). Genes: Mmcs_4257: hypothetical protein; DGAT (Mmcs_4258): wax-dgat acyltransferase.
- usp. Sites: TACGGGCCAAAGTCCCTT at -185 (score 3.9); CAGGGACTTTCGGCCCTG at -123 (score 5). Genes: usp (Mmcs_1087): universal stress protein.
- Mmcs_1082. Sites: TAGGGACGGAAGTCATCC at -89 (score 3.8); AGGGGACAATGGGCCCTA at -52 (score 4.7). Genes: Mmcs_1082: hypothetical protein.
- DGAT. Sites: CAGGGTCTGAAGTCCCGA at -77 (score 4.4); AAGAGACCAACGGCCCTG at -23 (score 4.6). Genes: DGAT (Mmcs_3408): wax-dgat acyltransferase.

Biological process: Dormancy
Effector: Oxygen; Carbon monoxide; Nitric oxide
Regulator family: LuxR
Regulator locus tag: Mmcs_1076, Mmcs_4126
Regulog: DosR - Actinomycetales
